Reaction: Arg-His-Thr [side 1] = Arg-His-Thr [side 2]
Mass and charge balanced. Transport between compartments.
Compounds:
- Arg-His-Thr (MNXM744628; chebi:159033), C16H28N8O5, charge 0, SMILES C[C@@H](O)[C@H](NC(=O)[C@H](CC1=CN=CN1)NC(=O)[C@@H](N)CCCN=C(N)N)C(=O)O

The same reaction in each source database:
- BiGG: Arginyl-Histidyl-Threonine [model boundary] = Arginyl-Histidyl-Threonine [extracellular]

Names: Exchange of ArgHisThr

Source identifiers: BiGG EX_arghisthr_e
MetaNetX MNXR156693
